LTA: pathway-derived functional interactions
Reactome functional interaction network. Organism: Homo sapiens.

- LTA acts on [activation] MAP3K1.
- LTA is acted on by [catalysis] ADRM1, PSMA1, PSMA2, PSMA3, PSMA4, PSMA5, PSMA6, PSMA7, PSMB1, PSMB2, PSMB3, PSMB4, PSMB5, PSMB6, PSMB7, PSMC1, PSMC2, PSMC3, PSMC4, PSMC5, PSMC6, PSMD1, PSMD11, PSMD12, PSMD13, PSMD14, PSMD2, PSMD3, PSMD6, PSMD7, PSMD8, SEM1.
- LTA is acted on by [expression control] NFKB1.
- LTA is functionally linked, without direction, to [same complex, same reaction, shared input] BIRC2, BIRC3, CDK4, MAP3K14, TRAF2, TRAF3.
- LTA is functionally linked, without direction, to [same complex, shared input] LTBR, TANK, TNFRSF14, TNFRSF1A, TNFRSF1B, TRAF1.
- LTA is functionally linked, without direction, to [same complex] LTB.